Reaction: 11-cis-retinal = all-trans-retinal
Mass and charge balanced.
Compounds:
- 11-cis-retinal (MNXM1364166; chebi:16066), C20H28O, charge 0, SMILES CC1=C(/C=C/C(C)=C/C=C\C(C)=C\C=O)C(C)(C)CCC1
- all-trans-retinal (MNXM1364167; chebi:17898), C20H28O, charge 0, SMILES CC1=C(/C=C/C(C)=C/C=C/C(C)=C/C=O)C(C)(C)CCC1

The same reaction in each source database:
- BiGG: 11-cis-Retinal = All-trans-Retinal
- KEGG: Retinal <=> 11-cis-Retinal
- ModelSEED: Retinal = 11-cis-Retinal
- VMH: retinal => 11-cis-retinal

Names: Retinal isomerase (11-cis); all-trans-retinal 11-cis-trans-isomerase; all-trans-Retinal 11-cis-trans-isomerase; R02126
EC numbers: 5.2.1.3 (Deleted entry)
Source identifiers: BiGG RAI1, KEGG R02126, ModelSEED rxn01532, VMH RAI1
MetaNetX MNXR146230
